Ortholog: CDW93 antigen
KEGG ortholog K06702
Symbol: CD93

Functional classification:
- KEGG Orthology (KO) > Brite Hierarchies > Protein families: signaling and cellular processes > CD molecules
- KEGG Orthology (KO) > Brite Hierarchies > Protein families: signaling and cellular processes > Lectins
- CD molecules > Proteins
- Lectins > C-Type lectins > Group 14: Thrombomodulin

Genes in model organisms:
- Homo sapiens (human): CD93
- Mus musculus (house mouse): Cd93
- Rattus norvegicus (rat): Cd93

References:
- Nepomuceno RR et al. cDNA cloning and primary structure analysis of C1qR(P), the human C1q/MBL/SPA receptor that mediates enhanced phagocytosis in vitro. Immunity 6:119-29 (1997) PMID:9047234
- Langenkamp E et al. Elevated expression of the C-type lectin CD93 in the glioblastoma vasculature regulates cytoskeletal rearrangements that enhance vessel function and reduce host survival. Cancer Res 75:4504-16 (2015) doi:10.1158/0008-5472.CAN-14-3636
